RANBP2
Type: protein
Organism: Homo sapiens
Identifier: P49792
Protein name: E3 SUMO-protein ligase RanBP2

Targets:
- RANBP2 up-regulates the activity of TNPO1 by binding. PMID 32161167
- RANBP2 is a component of NPC (complex). PMID 27016207
- RANBP2 up-regulates the quantity of BICD2 by relocalization. PMID 20386726
- RANBP2 down-regulates the quantity of CDKN1B by relocalization. PMID 28882106